Organism: Homo sapiens
EC: 7.1.1.8
Location: Single-pass membrane protein; Mitochondrion inner membrane; Intermembrane side
General function: Involved in iron ion binding
Specific function: This is the heme-containing component of the cytochrome b-c1 complex, which accepts electrons from Rieske protein and transfers electrons to cytochrome c in the mitochondrial respiratory chain
Domains: Cytochrom_C1 (PF02167)

Associated metabolites
Heme; QH2; Ubiquinone-1; Ubiquinone-2

Gene Ontology
Function: cation binding; heme binding; ion binding; metal ion binding; iron ion binding; electron carrier activity; binding; transition metal ion binding

References
PMID 15489334, PMID 10453733, PMID 2836796, PMID 2536365, PMID 3036122

Protein: Cytochrome c1, heme protein, mitochondrial (gene CYC1, UniProt P08574, HMDBP00991, locus 8q24.3); also called Complex III subunit 4, Complex III subunit IV, Cytochrome b-c1 complex subunit 4, Cytochrome c-1, Ubiquinol-cytochrome-c reductase complex cytochrome c1 subunit